AKT(PKB)-TOR signaling ( Insulin receptor signaling (D. melanogaster) )
Source: INOH, through Pathway Commons. Organism: Homo sapiens.
Genes (0): 
Small molecules (4): 1-phosphatidyl-1D-myo-inositol 3,4,5-trisphosphate; 1-phosphatidyl-1D-myo-inositol 4,5-bisphosphate; GDP; GTP
These relations were computed from reaction records, so a cited paper may support only one of the underlying steps. Where INOH names a whole class, such as kinases, every member is listed, tested or not.

Binary relations derived from the pathway's reactions:
- GTP is used to produce GDP [PMID 8774883, 11604548, 15780592, 17097148, 17604717, 18466115 and 2 more].
- 1-phosphatidyl-1D-myo-inositol 4,5-bisphosphate is used to produce 1-phosphatidyl-1D-myo-inositol 3,4,5-trisphosphate [PMID 10508235, 11406365, 12461567, 13678960, 15653324, 15734146 and 11 more].